Ortholog: Ras-related protein M-Ras
KEGG ortholog K07831
Symbol: MRAS

Pathways
MAPK signaling pathway (map04010)
Ras signaling pathway (map04014)
Rap1 signaling pathway (map04015)
Phospholipase D signaling pathway (map04072)
Mitophagy - animal (map04137)
Autophagy - animal (map04140)
Cellular senescence (map04218)
Apelin signaling pathway (map04371)
Cadherin signaling (map04519)
C-type lectin receptor signaling pathway (map04625)
Regulation of actin cytoskeleton (map04810)
Proteoglycans in cancer (map05205)

Diseases
Noonan syndrome (H01738)

Functional classification
KEGG Orthology (KO) > Brite Hierarchies > Protein families: signaling and cellular processes > GTP-binding proteins
GTP-binding proteins > Small (monomeric) G-proteins > Ras Family > Ras [OT]

Genes in model organisms
Homo sapiens (human): MRAS
Mus musculus (house mouse): Mras
Caenorhabditis elegans (nematode): ras-2
Rattus norvegicus (rat): Mras
Danio rerio (zebrafish): mrasb, mrasa

References
Rodriguez-Viciana P et al. A phosphatase holoenzyme comprised of Shoc2/Sur8 and the catalytic subunit of PP1 functions as an M-Ras effector to modulate Raf activity. Mol Cell 22:217-30 (2006) doi:10.1016/j.molcel.2006.03.027
Kimmelman A et al. Identification and characterization of R-ras3: a novel member of the RAS gene family with a non-ubiquitous pattern of tissue distribution. Oncogene 15:2675-85 (1997) PMID:9400994
